(+)-Didemethylpinoresinol
KEGG compound C21802
Also called: Sesamin dicatechol

[Reactions]
  (+)-Demethylpiperitol + Tetrahydrofolate <=> (+)-Didemethylpinoresinol + 5,10-Methylenetetrahydrofolate (R11956, EC 2.1.5.1)
